Data on one enzyme class from the literature (BRENDA)

Natural substrates and products:
- (E,E,E)-geranylgeranyl diphosphate -> cis,trans-clerodienyl diphosphate; Panicum virgatum [Pelot 2020]
- geranylgeranyl diphosphate -> ent-neo-cis-trans-clerodienyl diphosphate; Panicum virgatum [Pelot 2018]

Substrates and products:
- (Z,Z,Z)-nerylneryl diphosphate -> (5S,8S,9R,10R)-13Z-clerodienyl diphosphate; Panicum virgatum [Pelot 2020]
- geranylgeranyl diphosphate -> (-)-kolavenol; Salvia divinorum [Pelot 2017]
- geranylgeranyl diphosphate -> clerodienyl diphosphate + H+ (the reaction proceeds through conversion of the precursor geranylgeranyl diphosphate into the clerodienyl diphosphate intermediate via a series of 1,2-hydride and methyl shifts of the intermediary labda-13-en-8-yl diphosphate intermediate); Salvia divinorum [Pelot 2017]

Function:
- metabolism (the enzyme catalyzes the committed step in salvinorin A biosynthesis); Salvia divinorum [Pelot 2017]

Source tissue:
- trichome (specific expression in trichomes); Salvia divinorum [Pelot 2017]

Variants:
- F251A (the mutant produces (5S,8S,9R,10R)-13Z-clerodienyl diphosphate from (Z,Z,Z)-nerylneryl diphosphate with a 3fold increased activity compared to the wild type enzyme. The enzyme also produces cis,cis-clerodienyl diphosphate besides the natural product cis,trans-clerodienyl diphosphate from (E,E,E)-geranylgeranyl diphosphate); Panicum virgatum [Pelot 2020]
- F251G (the mutant shows reduced activity towards (E,E,E)-geranylgeranyl diphosphate compared to the wild type enzyme); Panicum virgatum [Pelot 2020]
- F251S (the mutant shows reduced activity towards (E,E,E)-geranylgeranyl diphosphate compared to the wild type enzyme); Panicum virgatum [Pelot 2020]
- F251V (the mutant produces (5S,8S,9R,10R)-13Z-clerodienyl diphosphate from (Z,Z,Z)-nerylneryl diphosphate with an 8fold increased activity compared to the wild type enzyme. The enzyme also produces cis,cis-clerodienyl diphosphate besides the natural product cis,trans-clerodienyl diphosphate from (E,E,E)-geranylgeranyl diphosphate); Panicum virgatum [Pelot 2020]
- F255A/N313A (the mutation directs product specificity completely towards formation of ent-8alpha/betalambda-13E-en-8,15-diol); Salvia divinorum [Pelot 2017]
- F255H (the mutation alters the product outcome from (-)-kolavenol to ent-copalol as the sole product); Salvia divinorum [Pelot 2017]
- F357G (the mutant produces syn-halima-(5,13E)-dienyl diphosphate from geranylgeranyl diphosphate); Panicum virgatum [Pelot 2018]

Cloning:
- expressed in Escherichia coli; Panicum virgatum [Pelot 2020]
- expressed in Nicotiana benthamiana and Escherichia coli BL21DE3-C41 cells; Salvia divinorum [Pelot 2017]

Purification:
- Ni2+-affinity column chromatography and Superdex 200 gel filtration; Salvia divinorum [Pelot 2017]

Enzyme: EC 5.5.1.B7: clerodienyl diphosphate synthase.
Protein:
- Panicum virgatum [Pelot 2020, Pelot 2018]
- KPS (A0A1L3THX5); Salvia divinorum [Pelot 2017]
Names used:
- clerodienyl diphosphate synthase; Salvia divinorum [Pelot 2017]
- CLPP synthase; Salvia divinorum [Pelot 2017]
- CPS1; Panicum virgatum [Pelot 2020, Pelot 2018]
- CPS2; Salvia divinorum [Pelot 2017]
- ent-neo-CT-CLPP synthase; Panicum virgatum [Pelot 2018]

References:
[Pelot 2017] Pelot, K.A.; Mitchell, R.; Kwon, M.; Hagelthorn, D.M.; Wardman, J.F.; Chiang, A.; Bohlmann, J.; Ro, D.K.; Zerbe, P. Biosynthesis of the psychotropic plant diterpene salvinorin A: Discovery and characterization of the Salvia divinorum clerodienyl diphosphate synthase (2017), Plant J., 89, 885-897.
[Pelot 2020] Pelot, K.A.; Hagelthorn, D.M.; Hong, Y.J.; Tantillo, D.J.; Zerbe, P. Diterpene synthase-catalyzed biosynthesis of distinct clerodane stereoisomers (2020), Chembiochem, 20, 111-117 .
[Pelot 2018] Pelot, K.; Chen, R.; Hagelthorn, D.; Young, C.; Addison, J.; Muchlinski, A.; Tholl, D.; Zerbe, P. Functional diversity of diterpene synthases in the biofuel crop switchgrass (2018), Plant Physiol., 178, 54-71.